glutamate carboxypeptidase
EC 3.4.17.11
Class: Hydrolases > Acting on peptide bonds (peptidases) > Metallocarboxypeptidases
Also called: carboxypeptidase G; carboxypeptidase G1; carboxypeptidase G2; glutamyl carboxypeptidase; N-pteroyl-L-glutamate hydrolase

Reaction
- Release of C-terminal glutamate residues from a wide range of N-acylating moieties, including peptidyl, aminoacyl, benzoyl, benzyloxycarbonyl, folyl and pteroyl groups

Comment
- A zinc enzyme produced by pseudomonads, Flavobacterium sp. and Acinetobacter sp. Its ability to hydrolyse pteroyl-L-glutamate (folic acid) has led to its use as a folate-depleting, antitumour agent. Type example of peptidase family M20

Orthologs
- glutamate carboxypeptidase (cpg, K01295)

History
- EC 3.4.17.11 created 1992

References
- Goldman P and Levy CC. Carboxypeptidase G: purification and properties. Proc Natl Acad Sci U S A 58:1299-306 (1967) PMID:5237864
- McCullough JL et al. Purification and properties of carboxypeptidase G 1 . J Biol Chem 246:7207-13 (1971) PMID:5129727
- Albrecht AM et al. Carboxypeptidase displaying differential velocity in hydrolysis of methotrexate, 5-methyltetrahydrofolic acid, and leucovorin. J Bacteriol 134:506-13 (1978) PMID:26657
- Sherwood RF et al. Purification and properties of carboxypeptidase G2 from Pseudomonas sp. strain RS-16. Use of a novel triazine dye affinity method. Eur J Biochem 148:447-53 (1985) PMID:3838935
